lauroyl-CoA(4-) (Homo sapiens): relations recorded in HumanCyc
Pathway Commons derived these pairs by rule from the database's reactions. Any PMIDs belong to those reactions, and may not test the pair.

lauroyl-CoA(4-) is used to produce 3-oxotetradecanoyl-CoA(4-); coenzyme A(4-) [PMID 1436039, 2669958, 3955080, 9498103, 11756679, 12828998 and 1 more].
lauroyl-CoA(4-) reacts with malonyl-CoA(5-) [PMID 2669958, 11756679, 15507492].